# APC
Type: protein
Organism: Homo sapiens
Identifier: P25054
Protein name: Adenomatous polyposis coli protein

Curated causal relations that act on it:
AXIN1 (Axin-1) up-regulates the activity of APC by binding.
  Evidence (PMID 9734785; Homo sapiens, SW-480 cell): Axin, an inhibitor of the wnt pathway, interacts with beta-catenin, gsk-3beta and apc and reduces the beta-catenin level.

AXIN2 (Axin-2) up-regulates APC by binding.
  Evidence (PMID 10911903; Homo sapiens, brain, kidney, lung): It has been found that a multiprotein complex assembled by the cytoplasmic component conductin induces degradation of cytoplasmic beta-catenin. The complex includes apc, the serine/threonine kinase gsk3 beta, and beta-catenin, which bind to conductin at distinct domains.

CHRNB3 (Neuronal acetylcholine receptor subunit beta-3) up-regulates the activity of APC by binding.
  Evidence (PMID 14502292; Homo sapiens, striated muscle cell): Treatment of muscle cells with neural agrin causes tyrosine phosphorylation of the AChR β subunit and induces AChR clustering by promoting anchoring of the receptor protein to postsynaptic cytoskeleton. Regulation of acetylcholine receptor clustering by the tumor suppressor APC. By showing a direct requirement for APC in AChR clustering, our present study suggests that the Wnt/β-catenin pathway may crosstalk with the agrin signaling cascade during the formation of mammalian neuromuscular junction.

CDC14B (Dual specificity protein phosphatase CDC14B) up-regulates APC by dephosphorylation; target in GSK3B/Axin/APC.
  Evidence (PMID 18662541; Homo sapiens): The phosphatase cdc14b translocates from the nucleolus to the nucleoplasm and induces the activation of the ubiquitin ligase apc/ccdh1

BUB1B (Mitotic checkpoint serine/threonine-protein kinase BUB1 beta) up-regulates the activity of APC by phosphorylation.
  Evidence (PMID 17709426; Homo sapiens): These findings support a model in which BubR1 kinase may directly regulate APC function involved in stable kinetochore microtubule attachment. Using purified components, BubR1 directly phosphorylates APC and forms a ternary complex with APC and microtubules.

CSNK1E (Casein kinase I isoform epsilon) up-regulates the activity of APC by phosphorylation at Ser1392 (SRCTSVSsLDSFESR), Ser1279 (SRCSSLSsLSSAEDE).
  Evidence (PMID 11487578; Homo sapiens, SW-480 cell): Apc can be phosphorylated by ck1epsilon at ser1279 and ser1392. Mutation of conserved serine residues in the beta-catenin regulatory motifs of APC interfered with both axin-dependent phosphorylation and phosphorylation by CKIepsilon and impaired the ability of APC to regulate beta-catenin.

GSK3B (Glycogen synthase kinase-3 beta) up-regulates APC by phosphorylation; acting in GSK3B/Axin/APC; target in GSK3B/Axin/APC.
  Evidence (PMID 10698523; Homo sapiens): Gsk-3beta-dependent phosphorylation of apc.

KRT1 (Keratin, type II cytoskeletal 1) up-regulates the activity of APC by phosphorylation.
  Evidence (PMID 18359618; Homo sapiens; Regulation of catabolism): Phosphorylation of this central repeat region of APC significantly enhances its affinity for β-catenin. When the repeats are phosphorylated by the cooperative action of CK1 and GSK3β, the binding interaction is significantly altered and enhanced.

AMER1 (APC membrane recruitment protein 1) up-regulates APC by relocalization.
  Evidence (PMID 23151663; Homo sapiens): Apc membrane recruitment protein 1 (amer1;alsoknownas wtx)

DVL1 (Segment polarity protein dishevelled homolog DVL-1) down-regulates the activity of APC by binding.
  Evidence (PMID 10330181; Homo sapiens): Dvl-1 inhibits Axin-promoted GSK-3_-dependent phosphorylation of _-catenin and APC, leading to beta-catenin stabilization.

PRKACA (cAMP-dependent protein kinase catalytic subunit alpha) down-regulates the activity of APC by phosphorylation at Ser2054 (MPKKKKPsRLKGDNE).
  Evidence (PMID 11050185; Homo sapiens): Changing a serine residue (Ser(2054)) to aspartic acid mutated the potential protein kinase A site adjacent to NLS2(APC), resulting in both inhibition of the NLS2(APC)-mediated nuclear import of a chimeric beta-galactosidase fusion protein and a reduction of full-length APC nuclear localization.

PRKCD (Protein kinase C delta type) down-regulates the activity of APC by phosphorylation.
  Evidence (PMID 23520519; Homo sapiens): APC is Phosphorylated by PKCdelta in Intact RKO Cells.